# 5-hydroxytryptamine 2C receptor (gene 5htr2c, UniProt Q8MI08, BMDBP02224)

Organism: Bos taurus
Type: enzyme
General function: Involved in G-protein coupled receptor activity

## Associated metabolites
Serotonin